MNXR109786: alkene,NADH:oxygen oxidoreductase

Reaction: NADH (MNXM10) + H(+) (MNXM1) + propene (MNXM2421) + O2 (MNXM735438) = (R)-1,2-epoxypropane (MNXM3128) + NAD(+) (MNXM8) + H2O (WATER)
Mass and charge balanced.
Compounds:
- NADH (MNXM10; chebi:57945), C21H27N7O14P2, charge -2, SMILES NC(=O)C1=CN([C@@H]2O[C@H](COP(=O)([O-])OP(=O)([O-])OC[C@H]3O[C@@H](N4C=NC5=C4N=CN=C5N)[C@H](O)[C@@H]3O)[C@@H](O)[C@H]2O)C=CC1
- H(+) (MNXM1; mnx:PROTON), H, charge 1, SMILES [H+]
- propene (MNXM2421; chebi:16052), C3H6, charge 0, SMILES C=CC
- O2 (MNXM735438; chebi:15379), O2, charge 0, SMILES O=O
- (R)-1,2-epoxypropane (MNXM3128; chebi:28985), C3H6O, charge 0, SMILES C[C@@H]1CO1
- NAD(+) (MNXM8; chebi:57540), C21H26N7O14P2, charge -1, SMILES NC(=O)C1=CC=C[N+]([C@@H]2O[C@H](COP(=O)([O-])OP(=O)([O-])OC[C@H]3O[C@@H](N4C=NC5=C4N=CN=C5N)[C@H](O)[C@@H]3O)[C@@H](O)[C@H]2O)=C1
- H2O (WATER; mnx:WATER), H2O, charge 0, SMILES [H]O[H]
EC numbers: 1.14.13.69 (alkene monooxygenase)

The same reaction in each source database:
- KEGG R05729 (alkene,NADH:oxygen oxidoreductase): Propylene + NADH + H+ + Oxygen <=> (2R)-1,2-Epoxypropane + NAD+ + H2O
- MetaCyc 1.14.13.69-RXN: propene + dioxygen + NADH + H+ => (R)-1,2-epoxypropane + H2O + NAD+
- ModelSEED rxn03994 (alkene,NADH:oxygen oxidoreductase; Alkene epoxygenase; Alkene monooxygenase; R05729): NADH + O2 + H+ + Propene = H2O + NAD + (R)-1,2-Epoxypropane
